A KEGG reference pathway (all organisms)

## Interactions and regulation
* Key: -> activation, -| inhibition, => induced expression, =| repressed expression, --- binding, -+- dissociation, ..> indirect effect, -/- lost interaction, ... state change.
* Dopamine -> DRD1
* Amfetamine (INN) -| MAO
* PRKCA/PRKCB/PRKCG -> SLC6A3
* SLC6A3 --- STX1A
* L-Glutamate -> GRIN1 group (GRIN1, GRIN2A, GRIN2B, GRIN2C, GRIN2D, GRIN3A, GRIN3B); GRIA1 group (GRIA1, GRIA2, GRIA3, GRIA4)
* Calcium cation --- CALM
* CALM -> CAMK2/CAMK4
* CAMK2/CAMK4 -> CREB1 group (CREB1, ATF2, ATF4, CREB3, CREB5, ATF6B)
* CREB1 group => PDYN; ARC; FOS
* Amfetamine (INN) -> TH
* Amfetamine (INN) -> CAMK2
* CAMK2 -> SLC6A3
* DRD1 -> GNAS
* GNAS -> ADCY5
* ADCY5 -> 3',5'-Cyclic AMP
* 3',5'-Cyclic AMP -> PKA
* PKA -> GRIA1 group; GRIN1 group; CACNA1C/CACNA1D (phosphorylation)
* PPP1R1B -| PPP1C
* PPP1C -| CREB1 group (dephosphorylation)
* CALM -> PPP3C/PPP3R
* CREB1 group => FOSB
* FOSB --- JUN; SIRT1; HDAC1_2
* FOSB =| FOS
* SIRT1 =| FOS
* HDAC1_2 =| FOS

## Orthologs on the map
* monoamine oxidase (MAO, aofH, K00274) [EC 1.4.3.4]: human MAOA, MAOB
* tyrosine 3-monooxygenase (TH, K00501) [EC 1.14.16.2]: human TH
* aromatic-L-amino-acid/L-tryptophan decarboxylase (DDC, TDC, K01593) [EC 4.1.1.28, 4.1.1.105]: human DDC
* calmodulin (CALM, K02183): human CALML6, CALML5, CALM1, CALM2, CALM3, CALML3, CALML4; budding yeast CMD1
* classical protein kinase C alpha type (PRKCA, K02677) [EC 2.7.11.13]: human PRKCA, PRKCB, PRKCG; budding yeast PKC1
* dopamine receptor D1 (DRD1, K04144): human DRD1
* protein kinase A (PKA, K04345) [EC 2.7.11.11]: human PRKACA, PRKACB, PRKACG, PRKX; budding yeast TPK1, TPK3, TPK2
* serine/threonine-protein phosphatase 2B catalytic subunit (PPP3C, CNA, K04348) [EC 3.1.3.16]: human PPP3CA, PPP3CB, PPP3CC; budding yeast CNA1, CMP2
* cyclic AMP-dependent transcription factor ATF-4 (ATF4, CREB2, K04374): human ATF4
* proto-oncogene protein c-fos (FOS, K04379): human FOS
* transcription factor AP-1 (JUN, K04448): human JUN
* cyclic AMP-dependent transcription factor ATF-2 (ATF2, CREBP1, K04450): human ATF2
* calcium/calmodulin-dependent protein kinase (CaM kinase) II (CAMK2, K04515) [EC 2.7.11.17]: human CAMK2A, CAMK2B, CAMK2D, CAMK2G
* syntaxin 1A (STX1A, K04560): human STX1A
* guanine nucleotide-binding protein G(s) subunit alpha (GNAS, K04632): human GNAS
* voltage-dependent calcium channel L type alpha-1C (CACNA1C, CAV1.2, K04850): human CACNA1C
* voltage-dependent calcium channel L type alpha-1D (CACNA1D, CAV1.3, K04851): human CACNA1D
* solute carrier family 6 (neurotransmitter transporter, dopamine) member 3 (SLC6A3, DAT, K05036): human SLC6A3
* glutamate receptor 1 (GRIA1, K05197): human GRIA1
* glutamate receptor 2 (GRIA2, K05198): human GRIA2
* glutamate receptor 3 (GRIA3, K05199): human GRIA3
* glutamate receptor 4 (GRIA4, K05200): human GRIA4
* glutamate receptor ionotropic, NMDA 1 (GRIN1, K05208): human GRIN1
* glutamate receptor ionotropic, NMDA 2A (GRIN2A, K05209): human GRIN2A
* glutamate receptor ionotropic, NMDA 2B (GRIN2B, K05210): human GRIN2B
* glutamate receptor ionotropic, NMDA 2C (GRIN2C, K05211): human GRIN2C
* glutamate receptor ionotropic, NMDA 2D (GRIN2D, K05212): human GRIN2D
* glutamate receptor ionotropic, NMDA 3A (GRIN3A, K05213): human GRIN3A
* glutamate receptor ionotropic, NMDA 3B (GRIN3B, K05214): human GRIN3B
* calcium/calmodulin-dependent protein kinase IV (CAMK4, K05869) [EC 2.7.11.17]: human CAMK4
* cyclic AMP-responsive element-binding protein 1 (CREB1, K05870): human CREB1
* histone deacetylase 1/2 (HDAC1_2, K06067) [EC 3.5.1.98]: human HDAC1, HDAC2; budding yeast RPD3
* serine/threonine-protein phosphatase 2B regulatory subunit (PPP3R, CNB, K06268): human CHP1, PPP3R1, PPP3R2, CHP2; budding yeast CNB1
* serine/threonine-protein phosphatase PP1 catalytic subunit (PPP1C, K06269) [EC 3.1.3.16]: human PPP1CA, PPP1CB, PPP1CC; budding yeast PPZ2, GLC7, PPZ1, PPQ1
* adenylate cyclase 5 (ADCY5, K08045) [EC 4.6.1.1]: human ADCY5
* MFS transporter, DHA1 family, solute carrier family 18 (vesicular amine transporter), member A1/2 (SLC18A1_2, VMAT, K08155): human SLC18A1, SLC18A2
* protein FosB (FOSB, K09029): human FOSB
* cyclic AMP-responsive element-binding protein 5 (CREB5, CREBPA, K09047): human CREB5
* cyclic AMP-responsive element-binding protein 3 (CREB3, K09048): human CREB3, CREB3L4, CREB3L2, CREB3L3, CREB3L1
* cyclic AMP-dependent transcription factor ATF-6 beta (ATF6B, CREBL1, K09049): human ATF6B
* NAD-dependent protein deacetylase sirtuin 1 (SIRT1, SIR2L1, K11411) [EC 2.3.1.286]: human SIRT1
* protein phosphatase 1 regulatory subunit 1B (PPP1R1B, DARPP32, K15494): human PPP1R1B
* proenkephalin B (prodynorphin) (PDYN, PENKB, K15840): human PDYN
* activity-regulated cytoskeleton-associated protein (ARC, K15867): human ARC
* classical protein kinase C beta type (PRKCB, K19662) [EC 2.7.11.13]: human PRKCB
* classical protein kinase C gamma type (PRKCG, K19663) [EC 2.7.11.13]: human PRKCG

## Compounds
* L-Glutamate (C00025)
* Hydrogen peroxide (C00027)
* Calcium cation (C00076)
* L-Tyrosine (C00082)
* 3,4-Dihydroxy-L-phenylalanine (C00355)
* 3',5'-Cyclic AMP (C00575)
* 3,4-Dihydroxyphenylacetate (C01161)
* Sodium cation (C01330)
* Dopamine (C03758)

The pathway described above: Amphetamine addiction
KEGG reference pathway map05031
Class: Human Diseases > Substance dependence

Amphetamine is a psychostimulant drug that exerts persistent addictive effects. Most addictive drugs increase extracellular concentrations of dopamine (DA) in nucleus accumbens (NAc) and medial prefrontal cortex (mPFC), projection areas of mesocorticolimbic DA neurons and key components of the "brain reward circuit". Amphetamine achieves this elevation in extracellular levels of DA by promoting efflux from synaptic terminals. Acute administration of amphetamine induces phosphorylation of cAMP response element-binding protein (CREB) and expression of a number of immediate early genes (IEGs), such as c-fos. The IEGs is likely to initiate downstream molecular events, which may have important roles in the induction and maintenance of addictive states. Chronic exposure to amphetamine induces a unique transcription factor delta FosB, which plays an essential role in long-term adaptive changes in the brain.

## Related pathways
* Dopaminergic synapse (map04728)

## Cross-references
* GO: 0001975

## References
* Rajadhyaksha AM and Kosofsky BE. Psychostimulants, Protein phosphorylation and Gene expression: a growing role of L-type calcium channels. Cellscience 2:127-144 (2005) doi:10.1901/jaba.2005.2-127
* Cunha-Oliveira T et al. Cellular and molecular mechanisms involved in the neurotoxicity of opioid and psychostimulant drugs. Brain Res Rev 58:192-208 (2008) doi:10.1016/j.brainresrev.2008.03.002
* Hyman SE et al. Neural mechanisms of addiction: the role of reward-related learning and memory. Annu Rev Neurosci 29:565-98 (2006) doi:10.1146/annurev.neuro.29.051605.113009
* Rajadhyaksha AM and Kosofsky BE. Psychostimulants, L-type calcium channels, kinases, and phosphatases. Neuroscientist 11:494-502 (2005) doi:10.1177/1073858405278236
* Dudman JT et al. Dopamine D1 receptors mediate CREB phosphorylation via phosphorylation of the NMDA receptor at Ser897-NR1. J Neurochem 87:922-34 (2003) doi:10.1046/j.1471-4159.2003.02067.x
* Rajadhyaksha A et al. L-Type Ca(2+) channels are essential for glutamate-mediated CREB phosphorylation and c-fos gene expression in striatal neurons. J Neurosci 19:6348-59 (1999) doi:10.1523/JNEUROSCI.19-15-06348.1999
* Konradi C et al. Amphetamine and dopamine-induced immediate early gene expression in striatal neurons depends on postsynaptic NMDA receptors and calcium. J Neurosci 16:4231-9 (1996) PMID:8753884
* Berke JD and Hyman SE. Addiction, dopamine, and the molecular mechanisms of memory. Neuron 25:515-32 (2000) doi:10.1016/S0896-6273(00)81056-9
* McClung CA and Nestler EJ. Neuroplasticity mediated by altered gene expression. Neuropsychopharmacology 33:3-17 (2008) doi:10.1038/sj.npp.1301544
* Chao J and Nestler EJ. Molecular neurobiology of drug addiction. Annu Rev Med 55:113-32 (2004) doi:10.1146/annurev.med.55.091902.103730
* Robertson SD et al. A closer look at amphetamine-induced reverse transport and trafficking of the dopamine and norepinephrine transporters. Mol Neurobiol 39:73-80 (2009) doi:10.1007/s12035-009-8053-4
* Binda F et al. Syntaxin 1A interaction with the dopamine transporter promotes amphetamine-induced dopamine efflux. Mol Pharmacol 74:1101-8 (2008) doi:10.1124/mol.108.048447
* Sulzer D. How addictive drugs disrupt presynaptic dopamine neurotransmission. Neuron 69:628-49 (2011) doi:10.1016/j.neuron.2011.02.010
* Hyman SE. Addiction to cocaine and amphetamine. Neuron 16:901-4 (1996) PMID:8630246
* Renthal W et al. Delta FosB mediates epigenetic desensitization of the c-fos gene after chronic amphetamine exposure. J Neurosci 28:7344-9 (2008) doi:10.1523/JNEUROSCI.1043-08.2008
* Robison AJ and Nestler EJ. Transcriptional and epigenetic mechanisms of addiction. Nat Rev Neurosci 12:623-37 (2011) doi:10.1038/nrn3111
* Snyder GL et al. Regulation of AMPA receptor dephosphorylation by glutamate receptor agonists. Neuropharmacology 45:703-13 (2003) doi:10.1016/S0028-3908(03)00319-8
* Banerjee PS et al. Differential regulation of psychostimulant-induced gene expression of brain derived neurotrophic factor and the immediate-early gene Arc in the juvenile and adult brain. Eur J Neurosci 29:465-76 (2009) doi:10.1111/j.1460-9568.2008.06601.x
* PubMed ids linked to this entry: 10414964, 10774721, 14529709, 14622123, 14746512, 16151049, 16724157, 16776597, 17728700, 18440072, 18617632, 18632938, 19199083, 19222557, 21338876, 21989194, 8630246, 8753884
